Left side:
- alpha-terpinene [α-terpinene]: CHEBI:10334; formula C10H16, charge 0; SMILES CC1=CC=C(C(C)C)CC1
- 2 x reduced [NADPH--hemoprotein reductase]: GENERIC:11964; reactive part FMNH2 (CHEBI:57618)
- 2 x O2 [dioxygen]: CHEBI:15379; formula O2, charge 0; SMILES O=O
Right side:
- carvacrol: CHEBI:3440; formula C10H14O, charge 0; SMILES Cc1ccc(C(C)C)cc1O
- 2 x oxidized [NADPH--hemoprotein reductase]: GENERIC:11965; reactive part FMN (CHEBI:58210)
- 2 x H(+) [hydron]: CHEBI:15378; formula H, charge 1; SMILES [H+]
- 3 x H2O [water]: CHEBI:15377; formula H2O, charge 0; SMILES O
Reaction SMILES (left to right): CC1=CC=C(C(C)C)CC1.CC1=C(C)C=C2C(=C1)NC1=C(NC(=O)NC1=O)N2C[C@H](O)[C@H](O)[C@H](O)COP(=O)([O-])[O-].CC1=C(C)C=C2C(=C1)NC1=C(NC(=O)NC1=O)N2C[C@H](O)[C@H](O)[C@H](O)COP(=O)([O-])[O-].O=O.O=O>>CC1=C(O)C=C(C(C)C)C=C1.CC1=C(C)C=C2C(=C1)/N=C1/C(=O)[N-]C(=O)N=C1N2C[C@H](O)[C@H](O)[C@H](O)COP(=O)([O-])[O-].CC1=C(C)C=C2C(=C1)/N=C1/C(=O)[N-]C(=O)N=C1N2C[C@H](O)[C@H](O)[C@H](O)COP(=O)([O-])[O-].[H]O[H].[H]O[H].[H]O[H].[H+].[H+]
Status: approved, chemically balanced.

Enzymes curated in Swiss-Prot (2 proteins, 2 organisms):
- Origanum vulgare (Wild marjoram): CYP71D181, Cytochrome P450 71D181 (P0DO41; physiological direction left-to-right; experimental)
- Thymus vulgaris (Thyme): CYP71D181, Cytochrome P450 71D181 (P0DO42; physiological direction left-to-right; experimental)

These participants make up RHEA:67412: alpha-terpinene + 2 reduced [NADPH--hemoprotein reductase] + 2 O2 = carvacrol + 2 oxidized [NADPH--hemoprotein reductase] + 3 H2O + 2 H(+)
Comment: Published in: C. Crocoll. (2010) Biosynthesis of the phenolic monoterpenes, thymol and carvacrol, by terpene synthases and cytochrome P450s in oregano and thyme. PhD Thesis. Friedrich-Schiller-Universitat, Jena, Germany
